3'-phosphoadenylyl-sulfate:lactosylceramide 3'-sulfotransferase
KEGG reaction R12960

Equation
3'-Phosphoadenylyl sulfate + Lactosylceramide <=> Adenosine 3',5'-bisphosphate + Lactosylceramide sulfate

Compounds
  3'-Phosphoadenylyl sulfate (C00053, C10H15N5O13P2S)
  Adenosine 3',5'-bisphosphate (C00054, C10H15N5O10P2)
  Lactosylceramide (C01290, C31H56NO13R)
  Lactosylceramide sulfate (C03405, C31H56NO16SR)

Substrate-product pairs
  3'-Phosphoadenylyl sulfate / Adenosine 3',5'-bisphosphate (RC00007)
  Lactosylceramide / Lactosylceramide sulfate (RC00231)

Pathways
  Sphingolipid metabolism (map00600)
  Metabolic pathways (map01100)

Enzymes
  galactosylceramide sulfotransferase (EC 2.8.2.11)

Orthologs
  galactosylceramide sulfotransferase (GAL3ST1, K01019): human GAL3ST1
